Target: HLA-DRB1
Organism: Homo sapiens
Identifier: P01911
Protein name: HLA class II histocompatibility antigen, DRB1 beta chain

Regulation collected from pathway and interaction resources:
- BZLF2+gL+gH complex activates HLA-DRB1 [SIGNOR; PMID 8764069]
- Signalling regulators without a cited paper, each inhibits HLA-DRB1: CD28, CD80, CD86, GNAI1, GNAI2, GNAI3, GNAO1, GNAZ, GNB1, GNG2, RGS1 [Wang]
- Signalling regulators without a cited paper, each activates HLA-DRB1: PTPN6, STAT6 [Wang]
- VDR (Vitamin D3 receptor) induces transcription of HLA-DRB1 [ExTRI, JASPAR, SIGNOR, TRRUST, DoRothEA confidence C; PMID 19956544, 22848563, 23579488]
- RFX5 (DNA-binding protein RFX5) induces transcription of HLA-DRB1 [ARACNe-GTEx, ENCODE-distal, ENCODE-proximal, KEGG, TRRUST, DoRothEA confidence A; PMID 11258423, 18723135]
- RFXAP (Regulatory factor X-associated protein) induces transcription of HLA-DRB1 [TRRUST; PMID 11258423, 18723135]
- CIITA (MHC class II transactivator) induces transcription of HLA-DRB1 [SIGNOR, TRRUST; PMID 10886240]
- ILF3 (Interleukin enhancer-binding factor 3) regulates transcription of HLA-DRB1 [TRRUST; PMID 7651394]
- RFX5+RFXANK+RFXAP complex induces transcription of HLA-DRB1 [SIGNOR; PMID 11258423]
- RFXANK (DNA-binding protein RFXANK) induces transcription of HLA-DRB1 [TRRUST; PMID 11258423]
- Transcription factors without a cited paper, each regulates transcription of HLA-DRB1: STAT1 [JASPAR, KEGG, PAZAR, DoRothEA confidence A]
- Small molecules without a cited paper, each acts on HLA-DRB1: 208908, 44462760, 667490 [CancerDrugsDB]
- Binding partners, no direction known: CD74 [HINT, Macrophage; PMID 21115828, 22084083, 22820093, 27827392, 33961781, 37142807, 38687785, 7477400, 2391366]; HLA-DMA [HINT, HPRD, InnateDB, Lit-BM-17, Macrophage; PMID 21131964, 23260142, 11070170, 14966190]; HLA-DMB [HINT, Macrophage; PMID 23260142, 14966190]; HLA-DRA [DIP, HINT, HPRD, IntAct, Lit-BM-17, Macrophage, SPIKE, Wang; PMID 7477400, 8145819, 10049939, 10841792, 11060013, 11432818, 11864610, 11877480, 12051920, 12467569, 12952957, 12962633, 14962388, 15331779, 15489166, 15821740, 16829512, 17166841, 17220897, 17334368, 17351628, 19303388, 20417641, 21081917, 21115828, 21297580, 21900604, 22084083, 22431638, 22820093, 23260142, 23976922, 24108701, 24190431, 25002586, 25015819, 26437244, 27827392, 27895642, 28467828, 28801345, 29317506, 29853344, 29884618, 31619516, 32668259, 33863750, 33961781, 34410304, 35027402, 37142807, 37471227, 38321013, 38687785, 8152483, 8316295, 8570625, 9351812, 9354468, 9782128, 26186194, 16189514]; TRBC1 [HINT, SPIKE; PMID 17334368, 17145710]

Intercellular roles and location: adhesion, cell adhesion, cell surface, cell surface ligand, ecm, extracellular, intracellular, ligand, plasma membrane, plasma membrane transmembrane, transmembrane, transmembrane predicted